Organism: Homo sapiens
Source: PhosphoSitePlus regulatory sites

Modified sites with a known effect (3):
- S142 phosphorylation: NGLARLSsPVLHRLR | function: intracellular localization | process: cytoskeletal reorganization | note: Phospho-drebrin was localized at the distal part of total drebrin in the growth cone. | PMID 24637538
- S342 phosphorylation: SSSSSSSsPPRTPFP | function: intracellular localization | process: cytoskeletal reorganization | note: Phospho-drebrin was localized at the distal part of total drebrin in the growth cone. | PMID 24637538
- S647 phosphorylation: SEGYFSQsQEEEFAQ | function: protein stabilization | process: neural plasticity; cytoskeletal reorganization | PMID 30700723

Protein: DBN1 (drebrin 1)
Protein type: Actin-binding; Cytoskeletal; Motility/polarity/chemotaxis
UniProt: Q16643-3
